Ortholog: nucleoporin NDC1
KEGG ortholog K14315
Symbol: NDC1, TMEM48

Pathways:
  Nucleocytoplasmic transport (map03013)
  Amyotrophic lateral sclerosis (map05014)

Diseases:
  Neurodevelopmental disorder with achalasia, polyneuropathy, and alacrima (H02992)

Functional classification:
  KEGG Orthology (KO) > Brite Hierarchies > Protein families: genetic information processing > Messenger RNA biogenesis
  Messenger RNA biogenesis > Eukaryotic type > mRNA surveillance and transport factors > Transport factors > Nuclear pore complex

Genes in model organisms:
  Homo sapiens (human): NDC1
  Mus musculus (house mouse): Ndc1
  Drosophila melanogaster (fruit fly): Ndc1
  Caenorhabditis elegans (nematode): npp-22
  Saccharomyces cerevisiae (budding yeast): NDC1
  Arabidopsis thaliana (thale cress): AT1G73240
  Rattus norvegicus (rat): Ndc1
  Danio rerio (zebrafish): ndc1
  Schizosaccharomyces pombe (fission yeast): cut11
  Oryza sativa japonica (Japanese rice): 4330343

Cross-references:
  GO: 0017056
  TC: 1.I.1.1

References:
  Stavru F et al. NDC1: a crucial membrane-integral nucleoporin of metazoan nuclear pore complexes. J Cell Biol 173:509-19 (2006) doi:10.1083/jcb.200601001
